Organism: Homo sapiens

Ligands in cell-cell communication lists:
- LRRTM2 (Leucine-rich repeat transmembrane neuronal protein 2): listed by Cellinker (via LIANA), NicheNet v2
- MPIG6B (Megakaryocyte and platelet inhibitory receptor G6b): listed by Cellinker (via LIANA), NicheNet v2
- TARM1 (T-cell-interacting, activating receptor on myeloid cells protein 1): listed by Cellinker (via LIANA), NicheNet v2
- COL1A1 (Collagen alpha-1(I) chain): listed by ConnectomeDB2025; inferred from the human pair; PMID 21841309
- COL1A2 (Collagen alpha-2(I) chain): listed by ConnectomeDB2025; inferred from the human pair; PMID 21841309
- COL2A1 (Collagen alpha-1(II) chain): listed by ConnectomeDB2025; inferred from the human pair; PMID 21841309
- COL3A1 (Collagen alpha-1(III) chain): listed by ConnectomeDB2025; PMID 21841309
- SFTPD (Pulmonary surfactant-associated protein D): listed by ConnectomeDB2025; PMID 25716998

Receptor: OSCAR
Protein name: Osteoclast-associated immunoglobulin-like receptor